Relations of Homo sapiens RRAD in Comparative Toxicogenomics Database, through Pathway Commons
Pathway Commons computed the links between genes from records about chemicals. Many just mean that two genes share a chemical or a treatment in the cited papers.

RRAD has its expression controlled by BMP4 [PMID 34480604]; EGF [PMID 34480604]; ESR2 [PMID 19059307]; FGF1 [PMID 34480604]; FGF2 [PMID 34480604]; FGF9 [PMID 34480604]; HGF [PMID 34480604]; INHBA [PMID 34480604]; NAT10 [PMID 35877022]; TGFB1 [PMID 30165855]; WNT3A [PMID 34480604].
RRAD has its state changed by CXCL8 [PMID 25435355, 28238931]; HSPA1A [PMID 25435355, 31730894].
RRAD is affected by (-)-demecolcine [PMID 23649840]; 17beta-estradiol [PMID 20106945, 30165855]; 2,2',5,5'-tetrachlorobiphenyl [PMID 36804509]; 2,3,7,8-tetrachlorodibenzodioxine [PMID 16704738, 19770486, 20106945, 34747641]; 2-palmitoylglycerol [PMID 37199045]; 3,3',4,4',5-pentachlorobiphenyl [PMID 29947894]; 3-chloropropane-1,2-diol [PMID 35690182]; 4,4'-sulfonyldiphenol [PMID 31601247]; 5-aza-2'-deoxycytidine [PMID 17195088]; CHIR 99021 [PMID 34480604]; Copper [PMID 20971185, 24690739]; Heliotrine [PMID 26100227]; L-ascorbic acid [PMID 34480604]; L-ascorbic acid 2-phosphate [PMID 34480604]; Lactic Acid [PMID 30851411]; Lasiocarpine [PMID 32234424, 35690182]; Licochalcone B [PMID 33647349]; N(alpha)-methyl-L-tryptophan [PMID 31054353]; N-Nitrosopyrrolidine [PMID 32234424, 35690182]; O-methyleugenol [PMID 32234424, 35690182]; S-(1,2-dichlorovinyl)-L-cysteine [PMID 35811015]; Senkirkine [PMID 26100227]; Silver [PMID 26014281]; Tungsten carbide [PMID 18078969]; XAV939 [PMID 34480604].
RRAD is affected by acrylamide [PMID 35690182]; aflatoxin B1 [PMID 20106945, 21632981, 21641981, 27153756, 32234424, 35690182]; amphotericin B [PMID 28534445]; antimycin A [PMID 33512557]; aristolochic acid A [PMID 33212167]; arotinoid acid [PMID 34480604]; benzo[a]pyrene [PMID 17879257, 20064835, 20106945, 21632981, 22316170, 25435355 and 5 more]; benzo[a]pyrene diol epoxide I [PMID 20382639]; bis(2-chloroethyl) sulfide [PMID 25102026]; butanal [PMID 26079696]; cadmium atom [PMID 23369406, 31738976]; calcitriol [PMID 16002434]; cisplatin [PMID 18172885, 27392435]; clothianidin [PMID 35690182]; cobalt atom [PMID 18078969]; copper(II) chloride [PMID 17211630]; copper(II) sulfate [PMID 19549813]; cortisol [PMID 34480604]; cyclosporin A [PMID 19770486, 20106945]; diallyl trisulfide [PMID 34995734]; disulfiram [PMID 24690739]; diuron [PMID 24172598]; doxorubicin [PMID 29803840]; entinostat [PMID 27188386]; ethanol [PMID 11566570].
RRAD is affected by formaldehyde [PMID 17938736, 20655997, 23649840, 27664576]; fulvestrant [PMID 31601247]; genistein [PMID 15257099]; hydrogen chloride [PMID 15046208]; hydroquinone [PMID 31256213]; lipopolysaccharide [PMID 35811015]; lithium chloride [PMID 15711924]; malathion [PMID 37047231]; melphalan [PMID 22363485]; methapyrilene [PMID 35690182]; methyl methanesulfonate [PMID 23649840, 26011545]; methylisothiazolinone [PMID 31629900]; paracetamol [PMID 22230336, 29067470]; paraquat [PMID 34097952]; perfluorooctane-1-sulfonic acid [PMID 27153767]; perfluorooctanoic acid [PMID 35690182]; phenobarbital [PMID 19159669]; pirinixic acid [PMID 35690182]; poly(amido amine) [PMID 23806026]; propanal [PMID 26079696]; pyrrolizidine alkaloid [PMID 26100227]; quercetin [PMID 21632981]; raloxifene hydrochloride [PMID 19059307]; senecionine [PMID 26100227]; silicon dioxide [PMID 23806026, 25351596, 25895662].
RRAD is affected by sirolimus [PMID 21245298]; sodium arsenite [PMID 10910055]; tamoxifen [PMID 19059307]; temozolomide [PMID 31758290]; tert-butyl hydroperoxide [PMID 15336504]; testosterone enanthate [PMID 17440010]; tetrachloromethane [PMID 11566570]; thimerosal [PMID 16870260]; triclosan [PMID 30510588]; urethane [PMID 28818685].
RRAD is in a complex with TP73.